Pyruvate metabolic pathway in Lactococcus lactis under aerobic conditions
NAD-dependent lactate dehydrogenase catalyses the first step in respiratory utilization of lactate by Lactococcus lactis. Rui Zhao, et al. FEBS Open Bio. 2013;3:379-386. PMC3821033, F5

Pyruvate metabolic pathway in Lactococcus lactis under aerobic conditions. Underlined words in uppercase, metabolic pathways. Open arrows, reactions that occur under respiratory conditions.

Automatic matches of the figure's words to Homo sapiens gene names (unchecked): WDTC1, LDHA
